Methionine biosynthesis

Source: MetaCrop pathway diagram (crop plants)
Compartment: plastid

Processes:
1. ATP + L-homoserine => ADP + O-phospho-L-homoserine
   catalysed by: homoserine kinase (EC 2.7.1.39)
2. L-cysteine + O-phospho-L-homoserine => P + L-cystathionine
   catalysed by: cystathionine gamma-synthase (EC 2.5.1.48)
3. L-cystathionine => pyruvate + NH3 + L-homocysteine
   catalysed by: EC 4.4.1.8 (now EC 4.4.1.13)
4. L-homocysteine + 5-methyltetra- hydrofolate => tetrahydrofolate + L-methionine
   catalysed by: methionine synthase (EC 2.1.1.13)
